Reaction: Gamma glutamyl cadaverine synthase (MNXM1093024) + O2 (MNXM735438) + H2O (WATER) = Gamma glutamyl delta Aminopentanal (MNXM1093035) + NH4(+) (MNXM729302) + H2O2 (MNXM732620)
Not balanced or not checked.

The same reaction in each source database:
- BiGG: Hydrogen peroxide + Ammonium + Gamma glutamyl delta Aminopentanal = H2O H2O + O2 O2 + Gamma glutamyl cadaverine synthase

Names: Gamma glutamyl cadaverine oxidase

Source identifiers: BiGG GG15DAPO
MetaNetX MNXR157558
